Transducin-like enhancer of split (TLE) family proteins in tumorigenesis and immune regulation
Roles of transducin-like enhancer of split (TLE) family proteins in tumorigenesis and immune regulation. Guiping Yu, et al. Front Cell Dev Biol. 2022;10:1010639. PMC9692235, F2

The oncogenic activity of TLE1 in cancer. TLE1 suppresses cytosolic Bit/TLE5-induced apoptosis by forming a TLE1/TLE5 complex, which is mainly localized in the nucleus. The ER pathway is activated in the presence of estrogen (E2), and pathway activation promotes breast cancer growth. TLE1 forms a complex with activated ER and enhances ER target gene expression. TLE1 overexpression increases the expression of ERBB1/2 and induces EMT, which was found to contribute to lung adenocarcinoma tumorigenesis in transgenic mice. In GBM, the TLE1/FOXG1 complex suppresses a cluster of FOXG1 target genes, thereby promoting GMB tumorigenesis by activating the Notch signaling pathway.

Candidate Homo sapiens genes, from OCR of the figure and alias matching: TLE1, MYC, CCND1, FOXG1, CHAC1, BRCA1, ERBB2, CDH1
Candidate Mus musculus genes, from OCR of the figure and alias matching: Tle1, Myc, Ccnd1, Foxg1, Chac1, Brca1, Erbb2, Cdh1
